Selenocysteinyl-tRNA(Sec) biosynthesis in Rhizobium leguminosarum bv. trifolii (strain WSM2304)

Class: Aminoacyl-tRNA biosynthesis

Sub-pathway: L-seryl-tRNA(Sec) from L-serine and tRNA(Sec)
Step 1 of 1: Serine--tRNA ligase, gene serS (Rleg2_1490), UniProt B5ZMG0, EC 6.1.1.11
  tRNA(Ser) + L-serine + ATP = L-seryl-tRNA(Ser) + AMP + diphosphate + H(+) [RHEA:12292]
  tRNA(Sec) + L-serine + ATP = L-seryl-tRNA(Sec) + AMP + diphosphate + H(+) [RHEA:42580]
  Location: Cytoplasm
  Function: Catalyzes the attachment of serine to tRNA(Ser). Is also able to aminoacylate tRNA(Sec) with serine, to form the misacylated tRNA L-seryl-tRNA(Sec), which will be further converted into selenocysteinyl-tRNA(Sec).
  Evidence for the pathway: by sequence model
